Curated chemical-gene interactions, Comparative Toxicogenomics Database (part 3 of 3)
Organism: Homo sapiens

- [SEC61A1 protein results in increased transport of Calcium] which results in increased susceptibility to the compound (PMID 26085089)
- 4-methoxycinnamate methyl ester promotes the reaction [the compound results in decreased expression of SFXN4 mRNA] (PMID 19442820)
- caffeic acid promotes the reaction [the compound results in decreased expression of SFXN4 mRNA] (PMID 19442820)
- Drugs, Chinese Herbal promotes the reaction [the compound results in decreased expression of SFXN4 mRNA] (PMID 19442820)
- [the compound co-treated with caffeic acid] results in decreased expression of STK32A mRNA (PMID 19442820)
- the compound results in increased expression of and results in increased activity of TGM2 protein (PMID 16382148)
- caffeic acid promotes the reaction [the compound results in decreased expression of TP53 mRNA] (PMID 19442820)
- the compound promotes the reaction [TRPC3 protein results in increased transport of Calcium] (PMID 12700192)
- caffeic acid promotes the reaction [the compound results in increased expression of UBE2C mRNA] (PMID 19442820)
- Drugs, Chinese Herbal promotes the reaction [the compound results in increased expression of UBE2C mRNA] (PMID 19442820)
- the compound promotes the reaction [Cadmium Chloride results in increased expression of VEGFA protein] (PMID 32783891)
- 1-(1-methanesulfonylpiperidin-4-yl)-3-(4-trifluoromethoxyphenyl)urea inhibits the reaction [the compound results in increased expression of XBP1 protein] (PMID 23576437)
- Luteolin inhibits the reaction [the compound results in increased expression of XBP1 mRNA alternative form] (PMID 32407927)
- MKC9989 inhibits the reaction [the compound results in increased splicing of XBP1 mRNA] (PMID 25164867)
- mycotrienin II inhibits the reaction [the compound results in increased expression of XBP1 mRNA] (PMID 17917237)
- trienomycin A inhibits the reaction [the compound results in increased expression of XBP1 mRNA] (PMID 17917237)
- trierixin inhibits the reaction [the compound results in increased expression of XBP1 mRNA] (PMID 17917237)
- trierixin inhibits the reaction [the compound results in increased splicing of XBP1 mRNA] (PMID 17917237)
- Tunicamycin inhibits the reaction [the compound results in increased expression of XBP1 mRNA] (PMID 17917237)
- XBP1 protein results in decreased susceptibility to the compound (PMID 19135031)
- 2-(4-morpholinyl)-8-phenyl-4H-1-benzopyran-4-one inhibits the reaction [the compound results in increased expression of XIAP mRNA] (PMID 15339911)
- 2-(4-morpholinyl)-8-phenyl-4H-1-benzopyran-4-one inhibits the reaction [the compound results in increased expression of XIAP protein] (PMID 15339911)

Effects on cell and tissue processes:
- Bortezomib promotes the reaction [the compound results in increased apoptotic DNA fragmentation], in Pancreas, Cell Line, Tumor (PMID 16357177)
- the compound results in increased apoptotic DNA fragmentation, in Pancreas, Cell Line, Tumor (PMID 16357177)
- the compound results in increased apoptotic DNA fragmentation, in Hepatocytes, Cell Line (PMID 12198651)
- ursodoxicoltaurine inhibits the reaction [the compound results in increased apoptotic DNA fragmentation], in Hepatocytes, Cell Line (PMID 12198651)
- the compound results in increased apoptotic nuclear changes, in Neural Stem Cells, Cell Line, Tumor (PMID 26124276)
- [ATF4 mutant form results in decreased expression of ATF3 protein] inhibits the reaction [the compound results in increased apoptotic process], in Melanocytes, Cell Line, Tumor (PMID 20022965)
- [ATF4 mutant form results in decreased expression of ATF3 protein] inhibits the reaction [the compound results in increased apoptotic process], in Brain, Cell Line, Tumor (PMID 20022965)
- ATF4 protein promotes the reaction [the compound results in increased apoptotic process], in Melanocytes, Cell Line, Tumor (PMID 20022965)
- Cyclosporine inhibits the reaction [the compound results in increased apoptotic process], in Neurons, Cell Line, Tumor (PMID 12871656)
- DDIT3 mutant form promotes the reaction [the compound results in increased apoptotic process], in Melanocytes, Cell Line, Tumor (PMID 20022965)
- DDIT3 mutant form promotes the reaction [the compound results in increased apoptotic process], in Brain, Cell Line, Tumor (PMID 20022965)
- Melatonin inhibits the reaction [[the compound results in increased calcium-mediated signaling] which results in increased apoptotic process], in Neutrophils, Cells, Cultured (PMID 20130848)
- Tacrolimus inhibits the reaction [the compound results in increased apoptotic process], in Neurons, Cell Line, Tumor (PMID 12871656)
- the compound promotes the reaction [arsenite results in increased apoptotic process], in Lung, Cell Line, Transformed (PMID 26677073)
- the compound results in increased apoptotic process, in Neurons, Cell Line, Tumor (PMID 12871656, 16153637)
- the compound results in increased apoptotic process, in Melanocytes, Cell Line, Tumor (PMID 20022965)
- the compound results in increased apoptotic process, in Brain, Cell Line, Tumor (PMID 20022965)
- the compound results in increased apoptotic process, in Kidney, Cell Line (PMID 20626587)
- [the compound results in increased calcium-mediated signaling] which results in increased apoptotic process, in Neutrophils, Cells, Cultured (PMID 20130848)
- Diosgenin inhibits the reaction [the compound affects calcium ion homeostasis], in Prostate, Cell Line, Tumor, Intracellular Space (PMID 31709706)
- the compound affects calcium ion homeostasis, in Brain, Cell Line, Tumor (PMID 27060209)
- the compound affects calcium ion homeostasis, in Prostate, Cell Line, Tumor, Intracellular Space (PMID 31709706)
- the compound inhibits the reaction [Diosgenin affects calcium ion homeostasis], in Prostate, Cell Line, Tumor, Intracellular Space (PMID 31709706)
- the compound inhibits the reaction [Timolol results in increased calcium ion import], in Prostate, Cell Line, Tumor (PMID 30394170)
- Carvedilol inhibits the reaction [the compound results in increased calcium-mediated signaling], in Hepatocytes, Cell Line, Tumor (PMID 17917717)
- Carvedilol inhibits the reaction [the compound results in increased calcium-mediated signaling], in Bone and Bones, Cell Line, Tumor (PMID 15379781)
- Maprotiline inhibits the reaction [the compound results in increased calcium-mediated signaling], in Prostate, Cell Line, Tumor (PMID 15236632)
- Masoprocol inhibits the reaction [the compound results in increased calcium-mediated signaling], in Prostate, Cell Line, Tumor (PMID 15350831)
- the compound affects the reaction [Carvedilol results in increased calcium-mediated signaling], in Bone and Bones, Cell Line, Tumor (PMID 15379781)
- the compound inhibits the reaction [Adenosine Triphosphate results in increased calcium-mediated signaling], in Thyroid Gland, Cell Line, Tumor (PMID 19448140)
- the compound inhibits the reaction [Caffeine results in increased calcium-mediated signaling], in Prostate, Cell Line, Tumor (PMID 10797495)
- the compound inhibits the reaction [Carvedilol results in increased calcium-mediated signaling], in Hepatocytes, Cell Line, Tumor (PMID 17917717)
- the compound inhibits the reaction [Celecoxib results in increased calcium-mediated signaling], in Osteoblasts (PMID 15006548)
- the compound inhibits the reaction [Clodronic Acid results in increased calcium-mediated signaling], in Thyroid Gland, Cell Line, Tumor (PMID 19448140)
- the compound inhibits the reaction [Masoprocol results in increased calcium-mediated signaling], in Prostate, Cell Line, Tumor (PMID 15350831)
- the compound results in increased calcium-mediated signaling, in Hepatocytes, Cell Line, Tumor (PMID 17917717)
- the compound results in increased calcium-mediated signaling, in Bone and Bones, Cell Line, Tumor (PMID 15379781)
- the compound results in increased calcium-mediated signaling, in Hepatocytes, Cell Line (PMID 12198651)
- the compound results in increased calcium-mediated signaling, in Prostate, Cell Line, Tumor (PMID 15236632, 15350831)
- the compound results in increased calcium-mediated signaling, in Neutrophils, Cells, Cultured (PMID 20130848)
- ursodoxicoltaurine inhibits the reaction [the compound results in increased calcium-mediated signaling], in Hepatocytes, Cell Line (PMID 12198651)
- the compound results in increased cell-cell adhesion, in Monocytes, Cell Line, Tumor (PMID 28025169)
- the compound inhibits the reaction [Caffeine results in increased cell cycle], in HeLa Cells (PMID 11754638)
- the compound inhibits the reaction [Caffeine results in increased cell cycle], in Breast, Cell Line, Tumor (PMID 11754638)
- the compound inhibits the reaction [Caffeine results in increased cell cycle], in Ovary, Cell Line, Tumor (PMID 11754638)
- Aspirin inhibits the reaction [the compound results in increased cell death], in Neurons, Cell Line, Tumor (PMID 16388830)
- Diclofenac inhibits the reaction [the compound results in increased cell death], in Neurons, Cell Line, Tumor (PMID 16388830)
- Ibuprofen inhibits the reaction [the compound results in increased cell death], in Neurons, Cell Line, Tumor (PMID 16388830)
- Indomethacin inhibits the reaction [the compound results in increased cell death], in Neurons, Cell Line, Tumor (PMID 16388830)
- Ketoprofen inhibits the reaction [the compound results in increased cell death], in Neurons, Cell Line, Tumor (PMID 16388830)
- the compound results in increased cell death, in Neurons, Cell Line, Tumor (PMID 16388830)
- the compound results in increased cell death, in Human Umbilical Vein Endothelial Cells (PMID 28025169)
- the compound results in increased cell death, in HEK293 Cells (PMID 29453283)
- the compound results in decreased cell population proliferation, in B-Lymphocytes, Cell Line, Tumor (PMID 28161410)
- the compound results in decreased cell population proliferation, in HEK293 Cells (PMID 29453283)
- Cytochalasin B affects the reaction [the compound affects cellular calcium ion homeostasis], in Breast, Cell Line, Tumor (PMID 27640744)
- the compound affects cellular calcium ion homeostasis, in Breast, Cell Line, Tumor (PMID 27640744, 37920924)
- the compound affects cellular calcium ion homeostasis, in Kidney Tubules, Proximal, Cell Line, Transformed (PMID 33906515)
- the compound affects cellular calcium ion homeostasis, in Bone and Bones, Cell Line, Tumor (PMID 32314600)
- [the compound affects cellular calcium ion homeostasis] which results in increased abundance of Calcium, in Breast, Cell Line, Tumor (PMID 37920924)
- [the compound affects cellular calcium ion homeostasis] which results in increased abundance of Calcium, in Kidney Tubules, Proximal, Cell Line, Transformed (PMID 33906515)
- [the compound affects cellular calcium ion homeostasis] which results in increased abundance of Calcium, in Bone and Bones, Cell Line, Tumor (PMID 32314600)
- the compound affects the reaction [PSEN1 protein mutant form affects cellular calcium ion homeostasis], in Embryo, Mammalian, Hippocampus, Neurons, Cells, Cultured (PMID 31467635)
- the compound inhibits the reaction [conocarpan affects cellular calcium ion homeostasis], in Kidney Tubules, Proximal, Cell Line, Intracellular Space (PMID 31054997)
- the compound promotes the reaction [arsenite affects cellular calcium ion homeostasis], in Lung, Cell Line, Transformed (PMID 26677073)
- the compound results in decreased cellular metabolic process, in Colon, Cell Line, Tumor (PMID 26513129)
- the compound results in decreased cellular metabolic process, in Breast, Cell Line, Tumor (PMID 37920924)
- 2-(4-chlorophenoxy)-N-(4-(2-(4-chlorophenoxy)acetamido)cyclohexyl)acetamide promotes the reaction [the compound results in increased cysteine-type endopeptidase activity], in HEK293 Cells (PMID 23741617)
- the compound results in increased cysteine-type endopeptidase activity, in Colon, Cell Line, Tumor (PMID 26513129)
- the compound results in increased cysteine-type endopeptidase activity, in HEK293 Cells (PMID 23741617)
- the compound results in increased fatty acid oxidation, in Liver, Cell Line, Tumor, Mitochondria (PMID 32535746)
- the compound results in decreased leukocyte migration, in Monocytes, Cell Line, Tumor (PMID 23539630)
- the compound affects lipid biosynthetic process, in Liver, Cell Line, Tumor (PMID 32535746)
- [the compound affects lipid biosynthetic process] which results in decreased abundance of Lipids, in Liver, Cell Line, Tumor (PMID 32535746)
- the compound results in increased lysosomal lumen pH elevation, in Hep G2 Cells, Lysosomes (PMID 34516972)
- the compound results in increased manganese ion transmembrane transport, in Jurkat Cells (PMID 8759727)
- tyrphostin A9 inhibits the reaction [the compound results in increased manganese ion transmembrane transport], in Jurkat Cells (PMID 8759727)
- the compound results in increased negative regulation of endoplasmic reticulum calcium ion concentration, in HeLa Cells (PMID 26085089)
- demethoxycurcumin analog inhibits the reaction [the compound results in increased neuron intrinsic apoptotic signaling pathway in response to endoplasmic reticulum stress], in Neural Stem Cells, Cell Line, Tumor (PMID 26264395)
- the compound results in increased neuron intrinsic apoptotic signaling pathway in response to endoplasmic reticulum stress, in Neural Stem Cells, Cell Line, Tumor (PMID 26264395)
- the compound results in increased neutral lipid biosynthetic process, in Liver, Cell Line, Tumor (PMID 32535746)
- BCL2L1 protein inhibits the reaction [the compound results in increased positive regulation of apoptotic DNA fragmentation], in Lung, Cell Line, Tumor (PMID 23885834)
- EUK-134 inhibits the reaction [the compound results in increased positive regulation of apoptotic DNA fragmentation], in Lung, Cell Line, Tumor (PMID 23885834)
- the compound results in increased positive regulation of apoptotic DNA fragmentation, in Lung, Cell Line, Tumor (PMID 23885834)
- DDIT3 gene mutant form inhibits the reaction [the compound results in increased positive regulation of apoptotic process], in Myocytes, Cardiac, Induced Pluripotent Stem Cells (PMID 30215789)
- the compound promotes the reaction [pterostilbene results in increased positive regulation of apoptotic process], in HeLa Cells (PMID 25341683)
- the compound results in increased positive regulation of apoptotic process, in Myocytes, Cardiac, Induced Pluripotent Stem Cells (PMID 30215789)
- the compound inhibits the reaction [Arsenates inhibits the reaction [[Calcium results in increased positive regulation of ATPase-coupled calcium transmembrane transporter activity] which results in increased chemical synthesis of Adenosine Triphosphate]], in Blood Platelets, Intracellular Membranes (PMID 7673132)
- the compound results in increased positive regulation of cell death, in Neural Stem Cells, Cell Line, Tumor (PMID 26124276)
- the compound results in increased positive regulation of cell migration, in Retina, Microvessels, Endothelial Cells (PMID 23544152)
- the compound results in increased positive regulation of cell population proliferation, in Retina, Microvessels, Endothelial Cells (PMID 23544152)
- demethoxycurcumin analog inhibits the reaction [the compound results in increased positive regulation of cytosolic calcium ion concentration], in Neural Stem Cells, Cell Line, Tumor (PMID 26264395)
- the compound inhibits the reaction [beta-ionone results in increased positive regulation of cytosolic calcium ion concentration], in Epidermis, Melanocytes, Cells, Cultured (PMID 27226631)
- the compound inhibits the reaction [Eugenol results in increased positive regulation of cytosolic calcium ion concentration], in Neuroglia, Cell Line, Tumor (PMID 25455450)
- the compound results in increased positive regulation of cytosolic calcium ion concentration, in Jurkat Cells (PMID 8759727)
- the compound results in increased positive regulation of cytosolic calcium ion concentration, in Neural Stem Cells, Cell Line, Tumor (PMID 26264395)
- tyrphostin A9 inhibits the reaction [the compound results in increased positive regulation of cytosolic calcium ion concentration], in Jurkat Cells (PMID 8759727)
- Luteolin inhibits the reaction [the compound results in increased positive regulation of endoplasmic reticulum unfolded protein response], in Hep G2 Cells (PMID 32407927)
- the compound results in increased positive regulation of endoplasmic reticulum unfolded protein response, in Hep G2 Cells (PMID 32407927)
- the compound results in increased positive regulation of peptidyl-tyrosine phosphorylation, in Jurkat Cells (PMID 8759727)
- [the compound results in increased positive regulation of release of sequestered calcium ion into cytosol] which results in increased positive regulation of peptidyl-tyrosine phosphorylation, in Jurkat Cells (PMID 8759727)
- tyrphostin A9 inhibits the reaction [the compound results in increased positive regulation of peptidyl-tyrosine phosphorylation], in Jurkat Cells (PMID 8759727)
- the compound results in increased positive regulation of protein import into nucleus, in Prostate, Cell Line, Tumor (PMID 27587023)
- [the compound results in increased positive regulation of protein import into nucleus] which affects the localization of ATF6 protein, in Prostate, Cell Line, Tumor (PMID 27587023)
- the compound results in increased positive regulation of release of sequestered calcium ion into cytosol, in Jurkat Cells (PMID 8759727)
- the compound results in increased positive regulation of release of sequestered calcium ion into cytosol, in HeLa Cells (PMID 26085089)
- the compound results in increased positive regulation of release of sequestered calcium ion into cytosol, in Hepatocytes, Cell Line, Tumor (PMID 26341291)
- the compound results in increased positive regulation of release of sequestered calcium ion into cytosol, in Lung, Cell Line, Tumor (PMID 23885834)
- [the compound results in increased positive regulation of release of sequestered calcium ion into cytosol] which results in decreased susceptibility to 3,3',4,5'-tetrahydroxystilbene, in Hepatocytes, Cell Line, Tumor (PMID 26341291)
- [the compound results in increased positive regulation of release of sequestered calcium ion into cytosol] which results in decreased susceptibility to epigallocatechin gallate, in Hepatocytes, Cell Line, Tumor (PMID 26341291)
- [the compound results in increased positive regulation of release of sequestered calcium ion into cytosol] which results in decreased susceptibility to Quercetin, in Hepatocytes, Cell Line, Tumor (PMID 26341291)
- [the compound results in increased positive regulation of release of sequestered calcium ion into cytosol] which results in decreased susceptibility to Resveratrol, in Hepatocytes, Cell Line, Tumor (PMID 26341291)
- [the compound results in increased positive regulation of stress granule assembly] which affects the localization of DDX3X protein, in Fibroblasts, Cells, Cultured (PMID 27030674)
- [the compound results in increased positive regulation of stress granule assembly] which affects the localization of TIA1 protein, in Fibroblasts, Cells, Cultured (PMID 27030674)
- imeglimin inhibits the reaction [the compound results in increased positive regulation of type B pancreatic cell apoptotic process], in Pluripotent Stem Cells, Insulin-Secreting Cells (PMID 34588186)
- the compound results in increased positive regulation of vasculogenesis, in Retina, Microvessels, Endothelial Cells (PMID 23544152)
- ALB protein inhibits the reaction [the compound results in decreased regulation of mitochondrial membrane potential], in Neurons, Cell Line, Tumor (PMID 16153637)
- Diclofenac inhibits the reaction [the compound affects regulation of mitochondrial membrane potential], in Neurons, Cell Line, Tumor (PMID 16388830)
- the compound affects regulation of mitochondrial membrane potential, in Neurons, Cell Line, Tumor (PMID 16388830)
- the compound promotes the reaction [arsenite affects regulation of mitochondrial membrane potential], in Lung, Cell Line, Transformed (PMID 26677073)
- the compound results in decreased regulation of mitochondrial membrane potential, in Neurons, Cell Line, Tumor (PMID 16153637)
- the compound results in increased response to endoplasmic reticulum stress, in Hep G2 Cells (PMID 24865413)
- the compound results in increased store-operated calcium entry, in Jurkat Cells (PMID 8759727)
- tyrphostin A9 inhibits the reaction [the compound results in increased store-operated calcium entry], in Jurkat Cells (PMID 8759727)
- 2-(4-chlorophenoxy)-N-(4-(2-(4-chlorophenoxy)acetamido)cyclohexyl)acetamide inhibits the reaction [the compound results in decreased translation], in HEK293 Cells (PMID 23741617)
- the compound results in decreased translation, in HEK293 Cells (PMID 23741617)
- the compound affects triglyceride metabolic process, in Hep G2 Cells (PMID 34516972)
- [the compound affects triglyceride metabolic process] which results in increased abundance of and results in increased secretion of Triglycerides, in Hep G2 Cells (PMID 34516972)

Compound: Thapsigargin (MeSH D019284)
